Organism: Methanosarcina acetivorans (strain ATCC 35395 / DSM 2834 / JCM 12185 / C2A)

Member: GTP cyclohydrolase MptA, gene mptA (MA_4517), UniProt Q8THJ7, EC 3.5.4.39
  GTP + H2O = 7,8-dihydroneopterin 2',3'-cyclic phosphate + formate + diphosphate + H(+) [RHEA:25860]
  Cofactors: Fe(2+)
  Evidence for the pathway: by sequence model

Pathway: 5,6,7,8-tetrahydromethanopterin biosynthesis (cofactor biosynthesis) in Methanosarcina acetivorans (strain ATCC 35395 / DSM 2834 / JCM 12185 / C2A).
